MNXR199426: beta-N-acetylhexosaminidase

Reaction: a peptidoglycan with N-acetyl-beta-D-glucosamine at the reducing end (L. plantarum) (MNXM1562669) + a peptidoglycan with N-acetylmuramoyl-pentadepsipeptide at the non-reducing end (L. plantarum) (MNXM1562670) = a peptidoglycan (L. plantarum) (MNXM1563030) + H2O (WATER)
Not balanced or not checked.
Compounds:
- a peptidoglycan with N-acetyl-beta-D-glucosamine at the reducing end (L. plantarum) (MNXM1562669; metacycM:A-PEPTIDOGLYCAN-WITH-N-ACETYL-BETA-D-GLUC-REDUCING), C48H75N8O28*, charge -2, SMILES [*]O[C@H]1[C@H](O)[C@@H](NC(C)=O)[C@H](O[C@H]2[C@H](O[C@H](C)C(=O)N[C@@H](C)C(=O)N[C@H](CCC(=O)N[C@@H](CCC[C@@H]([NH3+])C(=O)[O-])C(=O)N[C@H](C)C(=O)O[C@H](C)C(=O)[O-])C(=O)[O-])[C@@H](NC(C)=O)[C@H](O[C@H]3[C@H](O)[C@@H](NC(C)=O)[C@H](O)O[C@@H]3CO)O[C@@H]2CO)O[C@@H]1CO
- a peptidoglycan with N-acetylmuramoyl-pentadepsipeptide at the non-reducing end (L. plantarum) (MNXM1562670; metacycM:A-PEPTIDOGLYCAN-WITH-N-ACETYLMURAMOYL-PENTADEPSIPEPTIDE), C32H49N6O18*, charge -2, SMILES [*]O[C@@H]1O[C@H](CO)[C@@H](O)[C@H](O[C@H](C)C(=O)N[C@@H](C)C(=O)N[C@H](CCC(=O)N[C@@H](CCC[C@@H]([NH3+])C(=O)[O-])C(=O)N[C@H](C)C(=O)O[C@H](C)C(=O)[O-])C(=O)[O-])[C@H]1NC(C)=O
- a peptidoglycan (L. plantarum) (MNXM1563030; metacycM:PEPTIDOGLYCANS-L-PLANTARUM), C80H122N14O45*2, charge -4, SMILES [*]O[C@@H]1O[C@H](CO)[C@@H](O[C@@H]2O[C@H](CO)[C@@H](O[C@@H]3O[C@H](CO)[C@@H](O[C@@H]4O[C@H](CO)[C@@H](O[*])[C@H](O)[C@H]4NC(C)=O)[C@H](O[C@H](C)C(=O)N[C@@H](C)C(=O)N[C@H](CCC(=O)N[C@@H](CCC[C@@H]([NH3+])C(=O)[O-])C(=O)N[C@H](C)C(=O)O[C@H](C)C(=O)[O-])C(=O)[O-])[C@H]3NC(C)=O)[C@H](O)[C@H]2NC(C)=O)[C@H](O[C@H](C)C(=O)N[C@@H](C)C(=O)N[C@H](CCC(=O)N[C@@H](CCC[C@@H]([NH3+])C(=O)[O-])C(=O)N[C@H](C)C(=O)O[C@H](C)C(=O)[O-])C(=O)[O-])[C@H]1NC(C)=O
- H2O (WATER; mnx:WATER), H2O, charge 0, SMILES [H]O[H]
EC numbers: 3.2.1.52 (beta-N-acetylhexosaminidase)

The same reaction in each source database:
- MetaCyc RXN-22612: a peptidoglycan (L. plantarum) + H2O => a peptidoglycan with N-acetyl-beta-D-glucosamine at the reducing end (L. plantarum) + a peptidoglycan with N-acetylmuramoyl-pentadepsipeptide at the non-reducing end (L. plantarum)
